curcumin reductase
Rhea reaction RHEA:34811

Enzyme classification: EC 1.3.1.n3, curcumin reductase
Equation: tetrahydrocurcumin + NADP(+) = dihydrocurcumin + NADPH + H(+)
Participants:
- tetrahydrocurcumin: CHEBI:67263; formula C21H24O6, charge 0; SMILES COc1cc(CCC(=O)CC(=O)CCc2ccc(O)c(OC)c2)ccc1O
- NADP(+) [NADP(3−)]: CHEBI:58349; formula C21H25N7O17P3, charge -3; SMILES NC(=O)c1ccc[n+]([C@@H]2O[C@H](COP(=O)([O-])OP(=O)([O-])OC[C@H]3O[C@@H](n4cnc5c(N)ncnc54)[C@H](OP(=O)([O-])[O-])[C@@H]3O)[C@@H](O)[C@H]2O)c1
- dihydrocurcumin: CHEBI:67262; formula C21H22O6, charge 0; SMILES COc1cc(/C=C/C(=O)CC(=O)CCc2ccc(O)c(OC)c2)ccc1O
- NADPH [NADPH(4−)]: CHEBI:57783; formula C21H26N7O17P3, charge -4; SMILES NC(=O)C1=CN([C@@H]2O[C@H](COP(=O)([O-])OP(=O)([O-])OC[C@H]3O[C@@H](n4cnc5c(N)ncnc54)[C@H](OP(=O)([O-])[O-])[C@@H]3O)[C@@H](O)[C@H]2O)C=CC1
- H(+) [hydron]: CHEBI:15378; formula H, charge 1; SMILES [H+]
Reaction SMILES (left to right): COC1=C(O)C=CC(CCC(=O)CC(=O)CCC2=CC(OC)=C(O)C=C2)=C1.NC(=O)C1=CC=C[N+]([C@@H]2O[C@H](COP(=O)([O-])OP(=O)([O-])OC[C@H]3O[C@@H](N4C=NC5=C4N=CN=C5N)[C@H](OP(=O)([O-])[O-])[C@@H]3O)[C@@H](O)[C@H]2O)=C1>>COC1=C(O)C=CC(/C=C/C(=O)CC(=O)CCC2=CC(OC)=C(O)C=C2)=C1.NC(=O)C1=CN([C@@H]2O[C@H](COP(=O)([O-])OP(=O)([O-])OC[C@H]3O[C@@H](N4C=NC5=C4N=CN=C5N)[C@H](OP(=O)([O-])[O-])[C@@H]3O)[C@@H](O)[C@H]2O)C=CC1.[H+]
Status: approved, chemically balanced.
Cross-references: EcoCyc RXN0-6677; MetaCyc RXN0-6677
Comment: RHEA:34811 part of RHEA:34815

Enzymes curated in Swiss-Prot (1 proteins, 1 organisms):
- Escherichia coli (strain K12): curA, NADPH-dependent curcumin reductase (P76113; physiological direction right-to-left; experimental; PMID:21467222)

Literature: PMID:21467222
